Ortholog: ribonucleoside-diphosphate reductase alpha chain
KEGG ortholog K00525
Symbol: nrdA, nrdE
EC: 1.17.4.1

## Reactions catalysed
  dADP + Thioredoxin disulfide + H2O <=> Thioredoxin + ADP (R02017)
  dUDP + Thioredoxin disulfide + H2O <=> Thioredoxin + UDP (R02018)
  dGDP + Thioredoxin disulfide + H2O <=> GDP + Thioredoxin (R02019)
  dCDP + Thioredoxin disulfide + H2O <=> Thioredoxin + CDP (R02024)

## Pathways
  Purine metabolism (map00230)
  Pyrimidine metabolism (map00240)
  Metabolic pathways (map01100)
  Nucleotide metabolism (map01232)

## Modules
  Deoxyribonucleotide biosynthesis, ADP/GDP/CDP/UDP => dATP/dGTP/dCTP/dUTP (M00053)
  Pyrimidine deoxyribonucleotide biosynthesis, UDP => dTTP (M00938)

## Functional classification
  KEGG Orthology (KO) > Brite Hierarchies > Protein families: genetic information processing > DNA repair and recombination proteins
  Enzymes > 1. Oxidoreductases > 1.17  Acting on CH or CH2 groups > 1.17.4  With a disulfide as acceptor > 1.17.4.1  ribonucleoside-diphosphate reductase
  DNA repair and recombination proteins > Prokaryotic type > Other factors with a suspected DNA repair function > Modulation of nucleotide pools

## Genes in model organisms
  Escherichia coli K-12 MG1655: nrdA, nrdE
  Bacillus subtilis subsp. subtilis 168: nrdE, nrdEB
  Mycobacterium tuberculosis H37Rv: nrdZ, nrdE
  Pseudomonas aeruginosa PAO1: nrdA, nrdJa
  Synechocystis sp. PCC 6803: nrdA

## Cross-references
  COG: COG0209
  GO: 0004748

## References
  Yang F et al. Characterization of two genes encoding the Mycobacterium tuberculosis ribonucleotide reductase small subunit. J Bacteriol 179:6408-15 (1997) PMID:9335290
  Yang F et al. Isolation of ribonucleotide reductase from Mycobacterium tuberculosis and cloning, expression, and purification of the large subunit. J Bacteriol 176:6738-43 (1994) PMID:7961427
